Reduced mitochondrial malate dehydrogenase activity has a strong effect on photorespiratory metabolism as revealed by 13C labelling
Reduced mitochondrial malate dehydrogenase activity has a strong effect on photorespiratory metabolism as revealed by 13C labelling. Pernilla Lindén, et al. J Exp Bot. 2016 May;67(10):3123-3135. PMC4867893

(A) Summary of metabolite abundance and 13C incorporation from the Calvin-Benson cycle to amino acids and sugars. Bar graphs show metabolite abundance in wild-type (blue) and mmdh1 (red) samples after 2h treatment under high or low CO2 conditions. The opacity (darkness of shading) indicates the degree of 13C incorporation. (B) Summary of metabolite abundance and 13C incorporation from the Calvin-Benson cycle to the TCA cycle and photorespiratory pathway. Bar graphs show metabolite abundance in wild-type (blue) and mmdh1 (red) samples after 2h treatment under high or low CO2 conditions. The opacity (darkness of shading) indicates the degree of 13C incorporation. Orange arrows indicate the proposed imbalance of reducing equivalents caused by mMDH1 deletion.

Possible Homo sapiens genes, matched automatically to the figure's text: PAEP, DGCR2, IGH
